SEL1L2 (Homo sapiens): relations recorded in Comparative Toxicogenomics Database

SEL1L2 is affected by 4,4'-sulfonyldiphenol [PMID 31601247]; Aflatoxin B2 alpha [PMID 30157460]; benzo[a]pyrene [PMID 27901495, 30157460]; fulvestrant [PMID 31601247].